EC 3.2.1.28: alpha,alpha-trehalase (BRENDA) (part 11 of 11)
Reaction: alpha,alpha-trehalose + H2O = beta-D-glucose + alpha-D-glucose

Names used (continued):
- trehalose-glucohydrolase; Aspergillus nidulans, Neurospora crassa, Candida albicans, Escherichia coli, Nostoc sp., Rhodothermus sp., Saccharomyces cerevisiae, Thermoplasma volcanium, Nakaseomyces glabratus, Mycobacterium tuberculosis, Mycolicibacterium smegmatis, Thermoplasma acidophilum, Sulfolobus acidocaldarius [Sakaguchi 2020]
- TreHperi; Rhodothermus sp. [Sakaguchi 2020]
- TreZ; Zunongwangia sp. [Cheng 2016]
- TVG1381191; Thermoplasma volcanium [Sakaguchi 2020]
- Tvn1315; Thermoplasma volcanium [Sakaguchi 2020]

KM (mM):
- 72.8 alpha,alpha-trehalose 55°C, pH 7.4; Helicoverpa armigera [Ai 2018a]

Temperature Range [°C]:
- 37 60 37°C: about 60% of maximal activity, 60°C: about 90% of maximal activity; Helicoverpa armigera [Ai 2018a]

pH Optimum:
- 6; Helicoverpa armigera [Ai 2018a]

pH Range:
- 4 7 pH 4.0: about 90% of maximal activity, pH 7.0: about 30% of maximal activity; Helicoverpa armigera [Ai 2018a]

Ki (mM):
- 0.0067 castanospermine 55°C, pH 7.4; Helicoverpa armigera [Ai 2018a]

References:
[Cheng 2016] Cheng, Q.; Gao, H.; Hu, N. A trehalase from Zunongwangia sp. characterization and improving catalytic efficiency by directed evolution (2016), BMC Biotechnol., 16, 9 .
[Ai 2018a] Ai, D.; Cheng, S.; Chang, H.; Yang, T.; Wang, G.; Yu, C. Gene cloning, prokaryotic expression, and biochemical characterization of a soluble trehalase in Helicoverpa armigera Huebner (Lepidoptera Noctuidae) (2018), J. Insect Sci., 18, 22.
[Sakaguchi 2020] Sakaguchi, M. Diverse and common features of trehalases and their contributions to microbial trehalose metabolism (2020), Appl. Microbiol. Biotechnol., 104, 1837-1847.